Pathway: polypeptide chain elongation
Organism: Borrelia hermsii (strain HS1 / DAH)

Class: Protein biosynthesis

Member: Elongation factor P, gene efp (BH0214), UniProt B2RZS4
  Location: Cytoplasm
  Function: Involved in peptide bond synthesis. Stimulates efficient translation and peptide-bond synthesis on native or reconstituted 70S ribosomes in vitro. Probably functions indirectly by altering the affinity of the ribosome for aminoacyl-tRNA, thus increasing their reactivity as acceptors for peptidyl transferase.
  Evidence for the pathway: by sequence model
